Cholesterol biosynthesis—a pathway that was up-regulated in OSA subjects treated with CPAP
Obstructive sleep apnea and CPAP therapy alter distinct transcriptional programs in subcutaneous fat tissue. Sina A Gharib, et al. Sleep. 2020 Jun;43(6):zsz314. PMC7294406, F6

Schematic diagram of cholesterol biosynthesis—a pathway that was up-regulated in OSA subjects treated with CPAP. Leading edge members of the “cholesterol biosynthesis” gene set have been highlighted in yellow background and populate 24 critical steps for steroid synthesis and are detailed in . Adapted from Reactome database.

Possible Homo sapiens genes, matched automatically to the figure's text: ACAT2, EBP, DHCR7, HMGCR, MVK, MVD, FDPS, HSD17B7, SQLE, LSS, NSDHL, CYP51A1, TM7SF2, MSMO1
